Organism: Escherichia coli K-12 MG1655
Location: Cell inner membrane; Multi-pass membrane protein
General function: Involved in transporter activity
Specific function: Specific function unknown

## Metabolites
Inositol; Sodium

## Gene Ontology
Component: cell part; membrane
Function: transporter activity
Process: establishment of localization; transmembrane transport; transport

## References
PMID 9278503, PMID 7686882, PMID 15919996, PMID 16738553

Protein: Uncharacterized symporter yidK (yidK, b3679, UniProt P31448)